Reaction: ATP + CDP-methyl phosphonate <-> ADP + 3'-Phospho-CDP-methyl phosphonate (SABIO-RK)

Campylobacter jejuni: cytidine diphosphoramidate kinase (EC 2.7.1.224), Cj1415c (Q0P8J9). Source: Cytidine Diphosphoramidate Kinase: An Enzyme Required for the Biosynthesis of the O-Methyl Phosphoramidate Modification in the Capsular Polysaccharides of Campylobacter jejuni (PMID 29578334).
  - ATP + CDP-methyl phosphonate => ADP + 3'-Phospho-CDP-methyl phosphonate